Pyruvate fermentation to lactate in Hordeum vulgare (Barley)

Class: Fermentation

Sub-pathway: (S)-lactate from pyruvate
Step 1 of 1: L-lactate dehydrogenase A, UniProt P22988, EC 1.1.1.27
  (S)-lactate + NAD(+) = pyruvate + NADH + H(+) [RHEA:23444]
Step 1 of 1: L-lactate dehydrogenase B, UniProt P22989, EC 1.1.1.27
  (S)-lactate + NAD(+) = pyruvate + NADH + H(+) [RHEA:23444]
